Possible Homo sapiens genes, matched automatically to the figure's text: PHB2, OPTN, TBK1, FUNDC1, BNIP3, NLRX1

Caption: Overview of the numerous receptors and pathways involved in mitophagy following different stressors. Depolarization drives mitophagy through the PINK1/Parkin pathway, which involves the adapters NDP52 and OPTN, whose activity is modified by TBK1 phosphorylation. PHB2 is an IMM protein that is exposed during depolarization following proteolytic cleavage of the OMM. Similarly, cardiolipin is a lipid predominantly localized to the IMM, but it translocates to the OMM after stress. Additional mitophagy pathways involve the mitophagy receptors, mitochondrial proteins which possess LIR motifs that allow interaction and recruitment of ATG8 members directly following stressors such as hypoxia, differentiation, and infection. LLO, listeriolysin O; P, phosphate; Ub, ubiquitin. Figure was created with BioRender.com.
Paper: Mitophagy pathways in health and disease. Samuel A. Killackey, et al. J Cell Biol. 2020 Nov 2;219(11):e202004029. PMC7594502, F2
Pathway figure: Mitophagy pathways in health and disease
